MNXR158071: HBD2

Reaction: Polypeptide [side 1] + 568 H2O [side 1] = 66 L-alanine [side 2] + 64 L-leucine [side 2] + 40 L-histidine [side 2] + 22 L-asparagine [side 2] + 22 L-proline [side 2] + 48 L-lysine [side 2] + 38 L-aspartate [side 2] + 26 L-threonine [side 2] + 48 L-valine [side 2] + 48 glycine [side 2] + 10 L-glutamine [side 2] + 14 L-isoleucine [side 2] + 34 L-serine [side 2] + 10 L-cysteine [side 2] + 8 L-methionine [side 2] + 12 L-arginine [side 2] + 18 L-glutamate [side 2] + 6 L-tryptophan [side 2] + 28 L-phenylalanine [side 2] + 12 L-tyrosine [side 2]
Not balanced or not checked. Transport between compartments.
Compounds:
- Polypeptide (MNXM1094016; biggM:polypep)
- H2O (WATER; mnx:WATER), H2O, charge 0, SMILES [H]O[H]
- L-alanine (MNXM1105732; chebi:57972), C3H7NO2, charge 0, SMILES C[C@H]([NH3+])C(=O)[O-]
- L-leucine (MNXM1106761; chebi:57427), C6H13NO2, charge 0, SMILES CC(C)C[C@H]([NH3+])C(=O)[O-]
- L-histidine (MNXM1107769; chebi:57595), C6H9N3O2, charge 0, SMILES [NH3+][C@@H](CC1=CNC=N1)C(=O)[O-]
- L-asparagine (MNXM1107821; chebi:58048), C4H8N2O3, charge 0, SMILES NC(=O)C[C@H]([NH3+])C(=O)[O-]
- L-proline (MNXM114; chebi:60039), C5H9NO2, charge 0, SMILES O=C([O-])[C@@H]1CCC[NH2+]1
- L-lysine (MNXM1364268; chebi:32551), C6H15N2O2, charge 1, SMILES [NH3+]CCCC[C@H]([NH3+])C(=O)[O-]
- L-aspartate (MNXM1364497; chebi:29991), C4H6NO4, charge -1, SMILES [NH3+][C@@H](CC(=O)[O-])C(=O)[O-]
- L-threonine (MNXM142; chebi:57926), C4H9NO3, charge 0, SMILES C[C@@H](O)[C@H]([NH3+])C(=O)[O-]
- L-valine (MNXM199; chebi:57762), C5H11NO2, charge 0, SMILES CC(C)[C@H]([NH3+])C(=O)[O-]
- glycine (MNXM29; chebi:57305), C2H5NO2, charge 0, SMILES [NH3+]CC(=O)[O-]
- L-glutamine (MNXM37; chebi:58359), C5H10N2O3, charge 0, SMILES NC(=O)CC[C@H]([NH3+])C(=O)[O-]
- L-isoleucine (MNXM728337; chebi:58045), C6H13NO2, charge 0, SMILES CC[C@H](C)[C@H]([NH3+])C(=O)[O-]
- L-serine (MNXM737787; chebi:33384), C3H7NO3, charge 0, SMILES [NH3+][C@@H](CO)C(=O)[O-]
- L-cysteine (MNXM738068; chebi:35235), C3H7NO2S, charge 0, SMILES [NH3+][C@@H](CS)C(=O)[O-]
- L-methionine (MNXM738804; chebi:57844), C5H11NO2S, charge 0, SMILES CSCC[C@H]([NH3+])C(=O)[O-]
- L-arginine (MNXM739527; chebi:32682), C6H15N4O2, charge 1, SMILES NC(=[NH2+])NCCC[C@H]([NH3+])C(=O)[O-]
- L-glutamate (MNXM741173; chebi:29985), C5H8NO4, charge -1, SMILES [NH3+][C@@H](CCC(=O)[O-])C(=O)[O-]
- L-tryptophan (MNXM741553; chebi:57912), C11H12N2O2, charge 0, SMILES [NH3+][C@@H](CC1=CNC2=C1C=CC=C2)C(=O)[O-]
- L-phenylalanine (MNXM741664; chebi:58095), C9H11NO2, charge 0, SMILES [NH3+][C@@H](CC1=CC=CC=C1)C(=O)[O-]
- L-tyrosine (MNXM76; chebi:58315), C9H11NO3, charge 0, SMILES [NH3+][C@@H](CC1=CC=C(O)C=C1)C(=O)[O-]

The same reaction in each source database:
- BiGG HBD2_1 (HBD2): 66 L-Alanine [cytosol] + 12 L-Arginine [cytosol] + 22 L-Asparagine [cytosol] + 38 L-Aspartate [cytosol] + 10 L-Cysteine [cytosol] + 10 L-Glutamine [cytosol] + 18 L-Glutamate [cytosol] + 48 Glycine [cytosol] + 40 L-Histidine [cytosol] + 14 L-Isoleucine [cytosol] + 64 L-Leucine [cytosol] + 48 L-Lysine [cytosol] + 8 L-Methionine [cytosol] + 28 L-Phenylalanine [cytosol] + 22 L-Proline [cytosol] + 34 L-Serine [cytosol] + 26 L-Threonine [cytosol] + 6 L-Tryptophan [cytosol] + 12 L-Tyrosine [cytosol] + 48 L-Valine [cytosol] = 568 H2O H2O [lysosome] + Polypeptide [lysosome]
